A lipid-related gene of Caenorhabditis elegans (LIPID MAPS Proteome Database).

GO function: cholestenol delta-isomerase activity (IEA)
GO process: sterol metabolic process (IEA)
GO component: integral component of membrane (IEA)
Domains: Emopamil-binding protein

This is ZK84.2, Protein ZK84.2 (Caenorhabditis elegans).